Organism: Homo sapiens
Assembly: Homodimer

Components:
1. IL17F (Interleukin-17F, UniProt Q96PD4), 2 copies

Disease: Autoimmune polyendocrine syndrome type 1 (AIRE defficiency [MONDO:0009411]) or APECED syndrome, is a genetic disease that manifests in childhood or early adolescence with a combination of chronic mucocutaneous candidiasis, hypoparathyroidism and autoimmune adrenal failure. AIRE deficiency is associated with high-titer neutralizing antibodies to TH17 cell cytokines (IL-17A, IL-17F and/or IL22).
Reactome: R-HSA-448396
PDB structures: 6PPG, 6HGO, 8RUU
Evidence: physical interaction evidence used in manual assertion (ECO:0000353); wwpdb:1JPY
References: PMID 19838198, PMID 20383173, PMID 23023676, PMID 28254169, PMID 31745337, PMID 34863654

Complex: Interleukin-17F complex
Complex Portal accession: CPX-9303
Also called: IL17F complex

A proinflammatory cytokine, interleukin-17F (IL17F) is a member of the IL17 family which consists of six structurally related cytokines: IL17A, (CPX-9301) IL17B (CPX-9302), IL17C (CPX-9305), IL17D, IL25 (CPX-9306) and IL17F (CPX-9303). Expressed by CD4+ type 17 helper cells and Tc17 cells, IL17 is also produced by several innate immune cells. Unrestrained IL17 signalling is associated with autoimmune diseases and cancer progression, but it is also crucial for protection from fungal and bacterial infections, including the commensal Candida albicans and Klebsiella pneumoniae. IL17 is also thought to play a dominant protective role in maintaining intestinal barrier integrity.

Properties: IL17F is most closely related to IL17A, and mediates its functions through binding to IL17RA and IL17RC (CPX-8776). IL17A also forms a heterodimer with IL17F (CPX-9307) and mediates its effects through the same IL17RA:IL17RC complex (CPX-8776). Each protein chain of the dimer consists of two beta-hairpins Strands 1 and 2 of each molecule form the external beta-hairpin, and strands 3 and 4 the internal beta-hairpin which forms a major part of the dimer interface. The unstructured N-terminal region of one chain is tethered to the second beta-hairpin of the adjacent chain by two conserved interchain disulphide bonds.

Gene Ontology: extracellular space (GO:0005615); T-helper 17 type immune response (GO:0072538); interleukin-17 receptor activity (GO:0030368)